Candidate Caenorhabditis elegans genes, from OCR of the figure and alias matching: pod-2, fasn-1, elo-1, elo-2, let-767, fat-6, fat-7, fat-1, fat-3, fat-4
Candidate Homo sapiens genes, from OCR of the figure and alias matching: FAS, FAT1, FAT3, FAT4

Caption: Fat synthesis pathway in Caenorhabditis elegans versus human.C. elegans obtains fatty acids from its bacterial diet or via de novo synthesis, and the related genes are functionally conserved in mammals. The de novo synthesis starts by converting acetyl-CoA to malonyl-CoA by acetyl-CoA carboxylase (ACC/POD-2 in C. elegans), which is further catalyzed by fatty acid synthase (FAS/FASN-1 in C. elegans) to form fatty acids with different lengths, mainly palmitic acid (C16:0). Palmitic acid can either be incorporated into triglyceride/phospholipids or serve as the substrate that undergoes desaturation and/or elongation to generate a variety of fatty acids. Compared with human, there are three Δ9 desaturases, FAT-5, FAT-6, and FAT-7, other desaturases, FAT-1 to FAT-4, elongases, ELO-1 and ELO-2, and 3-ketoacyl-CoA reductase LET-767 in C. elegans. Notably, C. elegans can de novo synthesize all its polyunsaturated fatty acids from palmitic acid, whereas mammals need to obtain linoleic acid (C18:2 n-6) and linolenic acid (C18:3 n-3) from the diet ().
Paper: Caenorhabditis elegans as a model for obesity research. Yiren Yue, et al. Curr Res Food Sci. 2021;4:692-697. PMC8501670, F3
Pathway figure: Caenorhabditis elegans as a model for obesity research
